ZNF716 (Homo sapiens): relations recorded in Comparative Toxicogenomics Database

ZNF716 is affected by benzo[a]pyrene [PMID 27901495]; nickel sulfate [PMID 22714537].